(2S)-2-methylbutanenitrile + reduced [NADPH--hemoprotein reductase] + O2 = 2-hydroxy-2-methylbutanenitrile + oxidized [NADPH--hemoprotein reductase] + H2O + H(+)
Rhea reaction RHEA:51948

Left side:
- (2S)-2-methylbutanenitrile: CHEBI:134630; formula C5H9N, charge 0; SMILES CC[C@H](C)C#N
- reduced [NADPH--hemoprotein reductase]: GENERIC:11964; reactive part FMNH2 (CHEBI:57618)
- O2 [dioxygen]: CHEBI:15379; formula O2, charge 0; SMILES O=O
Right side:
- 2-hydroxy-2-methylbutanenitrile: CHEBI:60954; formula C5H9NO, charge 0; SMILES CCC(C)(O)C#N
- oxidized [NADPH--hemoprotein reductase]: GENERIC:11965; reactive part FMN (CHEBI:58210)
- H2O [water]: CHEBI:15377; formula H2O, charge 0; SMILES O
- H(+) [hydron]: CHEBI:15378; formula H, charge 1; SMILES [H+]
Reaction SMILES (left to right): CC[C@H](C)C#N.CC1=C(C)C=C2C(=C1)NC1=C(NC(=O)NC1=O)N2C[C@H](O)[C@H](O)[C@H](O)COP(=O)([O-])[O-].O=O>>CCC(C)(O)C#N.CC1=C(C)C=C2C(=C1)/N=C1/C(=O)[N-]C(=O)N=C1N2C[C@H](O)[C@H](O)[C@H](O)COP(=O)([O-])[O-].[H]O[H].[H+]
Status: approved, chemically balanced.
Cross-references: MetaCyc RXN-9642; KEGG R11640
Comment: RHEA:51948 part of RHEA:28422

Literature: PMID:21045121
